Smpd5 (Sphingomyelin phosphodiesterase 5, D6MZJ6), Mus musculus
============================================================

Lipid metabolism enzyme curated in SwissLipids (SLP:000001137). Curated reactions: 1.

- N-(hexadecanoyl)-sphing-4-enine-1-phosphocholine + H2O => H+ + choline phosphate + N-(hexadecanoyl)-sphing-4-enine [RHEA:45645]